# levoglucosan dehydrogenase
EC 1.1.1.425
Class: Oxidoreductases > Acting on the CH-OH group of donors > With NAD+ or NADP+ as acceptor
Systematic name: 1,6-anhydro-beta-D-glucopyranose:NAD+ 3-oxidoreductase
Also called: 1,6-anhydro-beta-D-glucose dehydrogenase

[Reaction]
  levoglucosan + NAD+ = 3-dehydrolevoglucosan + NADH + H+

[Reactions in KEGG]
  Levoglucosan + NAD+ <=> 3-Dehydrolevoglucosan + NADH + H+ (R12713)

[Substrates]
  levoglucosan; NAD+

[Products]
  3-dehydrolevoglucosan; NADH; H+

[Comment]
  Levoglucosan is formed from the pyrolysis of carbohydrates such as starch and cellulose and is an important molecular marker for pollution from biomass burning. This enzyme is present only in bacteria, and has been characterized from Arthrobacter sp. I-552 and Pseudarthrobacter phenanthrenivorans. cf. EC 2.7.1.232, levoglucosan kinase.

[Orthologs]
  levoglucosan dehydrogenase (K24995)

[History]
  EC 1.1.1.425 created 2021

[References]
  Nakahara K et al. Levoglucosan dehydrogenase involved in the assimilation of levoglucosan in Arthrobacter sp. I-552. Biosci Biotechnol Biochem 58:2193-6 (1994) PMID:7765713
  Sugiura M et al. Identification, functional characterization, and crystal structure determination of bacterial levoglucosan dehydrogenase. J Biol Chem 293:17375-17386 (2018) PMID:30224354
